1,4-dihydroxy-2-naphthoate biosynthesis in Actinobacillus pleuropneumoniae serotype 3 (strain JL03)

Class: Quinol/quinone metabolism

Sub-pathway: 1,4-dihydroxy-2-naphthoate from chorismate
Step 2 of 7: 2-succinyl-5-enolpyruvyl-6-hydroxy-3-cyclohexene-1-carboxylate synthase, gene menD (APJL_1785), UniProt B0BSH8, EC 2.2.1.9
  isochorismate + 2-oxoglutarate + H(+) = 5-enolpyruvoyl-6-hydroxy-2-succinyl-cyclohex-3-ene-1-carboxylate + CO2 [RHEA:25593]
  Cofactors: Mg(2+), Mn(2+), thiamine diphosphate
  Function: Catalyzes the thiamine diphosphate-dependent decarboxylation of 2-oxoglutarate and the subsequent addition of the resulting succinic semialdehyde-thiamine pyrophosphate anion to isochorismate to yield 2-succinyl-5-enolpyruvyl-6-hydroxy-3-cyclohexene-1-carboxylate (SEPHCHC).
  Evidence for the pathway: by sequence model
